Organism: Mycolicibacterium smegmatis (strain ATCC 700084 / mc(2)155) (Mycobacterium smegmatis)

Member: Thymidylate synthase, gene thyA (MSMEG_2670), UniProt A0QVR9, EC 2.1.1.45
  dUMP + (6R)-5,10-methylene-5,6,7,8-tetrahydrofolate = 7,8-dihydrofolate + dTMP [RHEA:12104]
  Location: Cytoplasm
  Function: Catalyzes the reductive methylation of 2'-deoxyuridine-5'-monophosphate (dUMP) to 2'-deoxythymidine-5'-monophosphate (dTMP) while utilizing 5,10-methylenetetrahydrofolate (mTHF) as the methyl donor and reductant in the reaction, yielding dihydrofolate (DHF) as a by-product. This enzymatic reaction provides an intracellular de novo source of dTMP, an essential precursor for DNA biosynthesis.
  Evidence for the pathway: by sequence model
Member: Flavin-dependent thymidylate synthase, gene thyX (MSMEG_2683), UniProt A0QVT0, EC 2.1.1.148
  dUMP + (6R)-5,10-methylene-5,6,7,8-tetrahydrofolate + NADPH + H(+) = dTMP + (6S)-5,6,7,8-tetrahydrofolate + NADP(+) [RHEA:29043]
  Cofactors: FAD
  Function: Catalyzes the reductive methylation of 2'-deoxyuridine-5'-monophosphate (dUMP) to 2'-deoxythymidine-5'-monophosphate (dTMP) while utilizing 5,10-methylenetetrahydrofolate (mTHF) as the methyl donor, and NADPH and FADH(2) as the reductant.
  Evidence for the pathway: by sequence model

Pathway: dTTP biosynthesis (pyrimidine metabolism) in Mycolicibacterium smegmatis (strain ATCC 700084 / mc(2)155) (Mycobacterium smegmatis).
